finrozole
Homo sapiens, Comparative Toxicogenomics Database, MeSH C111409

Finrozole results in increased expression of protein:
- ABCC2 (PMID 23402939)

Interactions in context:
- [Aflatoxin B1 co-treated with finrozole] results in increased expression of ABCB4 mRNA (PMID 23402939)
- [Aflatoxin B1 co-treated with finrozole] results in decreased expression of ABCC2 protein (PMID 23402939)
- [Aflatoxin B1 co-treated with finrozole] results in increased expression of ABCC2 protein (PMID 23402939)
- finrozole inhibits the reaction [Aflatoxin B1 results in increased expression of ABCC2 mRNA] (PMID 23402939)
- [Aflatoxin B1 co-treated with finrozole] results in decreased expression of ABCG2 protein (PMID 23402939)
- [Aflatoxin B1 co-treated with finrozole] results in increased expression of ABCG2 mRNA (PMID 23402939)
- finrozole inhibits the reaction [Aflatoxin B1 results in increased expression of CYP19A1 mRNA] (PMID 21296134, 23402939)
- [finrozole inhibits the reaction [Aflatoxin B1 results in increased expression of CYP19A1 mRNA]] which results in decreased chemical synthesis of aflatoxicol (PMID 21296134)
- finrozole inhibits the reaction [Aflatoxin B1 results in increased expression of CYP1A1 mRNA] (PMID 23402939)
- finrozole inhibits the reaction [FSHB protein results in increased secretion of Estradiol] (PMID 15781295)
- finrozole inhibits the reaction [FSHB protein results in increased secretion of Progesterone] (PMID 15781295)
- finrozole inhibits the reaction [Aflatoxin B1 results in increased expression of HSD17B1 mRNA] (PMID 23402939)
- finrozole inhibits the reaction [Aflatoxin B1 results in increased expression of HSD3B1 mRNA] (PMID 23402939)
- finrozole inhibits the reaction [Aflatoxin B1 results in increased expression of SLC22A11 mRNA] (PMID 23402939)
